Cell Wall and Capsule

ModelSEED model template for human. Each reaction is followed by the functional roles that bring it into a model.

D-mannose-6-phosphate <=> D-fructose-6-phosphate (rxn00559; conditional)
  requires: Mannose-6-phosphate isomerase (EC 5.3.1.8) OR Mannose-6-phosphate isomerase, class I (EC 5.3.1.8)
D-Arabinose5-phosphate <=> D-Ribulose5-phosphate (rxn01117; conditional)
  requires: Arabinose 5-phosphate isomerase (EC 5.3.1.13)
UDP-glucose + inner core oligosaccharide lipid A <=> UDP + 5 H+ + glucosyl-inner core oligosaccharide lipid A (rxn08618; conditional)
  requires: UDP-glucose:(heptosyl) LPS alpha1,3-glucosyltransferase WaaG (EC 2.4.1.-)
UDP-glucose + glucosyl-inner core oligosaccharide lipid A <=> UDP + H+ + galactosyl-glucosyl-inner core oligosaccharide lipid A (rxn08583; conditional)
  requires: Lipopolysaccharide 1,6-galactosyltransferase (EC 2.4.1.-)
UDP-glucose + galactosyl-glucosyl-inner core oligosaccharide lipid A <=> UDP + H+ + glucosyl-galactosyl-glucosyl-inner core oligosaccharide lipid A (rxn08619; conditional)
  requires: UDP-glucose:(glucosyl)lipopolysaccharide alpha-1,3-glucosyltransferase WaaO (EC 2.4.1.-)
UDP-glucose + glucosyl-galactosyl-glucosyl-inner core oligosaccharide lipid A <=> UDP + H+ + glucosyl-glucosyl-galactosyl-glucosyl-inner core oligosaccharide lipid A (rxn08620; conditional)
  requires: UDP-galactose:(galactosyl) LPS alpha1,2-galactosyltransferase WaaW (EC 2.4.1.-)
ADP-L-glycero-D-manno-heptose + glucosyl-glucosyl-galactosyl-glucosyl-inner core oligosaccharide lipid A <=> ADP + H+ + core oligosaccharide lipid A (rxn08713; conditional)
  requires: Lipopolysaccharide 1,2-N-acetylglucosaminetransferase (EC 2.4.1.56)
ATP + heptosyl-heptosyl-kdo2-lipidA <=> ADP + H+ + phospho-heptosyl-heptosyl-kdo2-lipidA (rxn08708; conditional)
  requires: Lipopolysaccharide core biosynthesis protein WaaP (EC 2.7.-.-), heptosyl-I-kinase
ADP-L-glycero-D-manno-heptose + phospho-heptosyl-heptosyl-kdo2-lipidA <=> ADP + H+ + heptosyl-phospho-heptosyl-heptosyl-kdo2-lipidA (rxn08712; conditional)
  requires: Lipopolysaccharide heptosyltransferase III (EC 2.4.1.-)
ATP + heptosyl-phospho-heptosyl-heptosyl-kdo2-lipidA <=> ADP + H+ + phospho-heptosyl-phospho-heptosyl-heptosyl-kdo2-lipidA (rxn08709; conditional)
  requires: Lipopolysaccharide core biosynthesis protein RfaY
CMP-KDO + phospho-heptosyl-phospho-heptosyl-heptosyl-kdo2-lipidA <=> CMP + H+ + kdo-phospho-heptosyl-phospho-heptosyl-heptosyl-kdo2-lipidA (rxn08954; conditional)
  requires: Lipopolysaccharide core biosynthesis protein RfaZ
kdo2-lipid a + ADP-L-glycero-D-manno-heptose <=> ADP + H+ + heptosyl-kdo2-lipidA (rxn08710; conditional)
  requires: Lipopolysaccharide heptosyltransferase I (EC 2.4.1.-)
45 UDPglucuronate + 45 UDP-N-acetyl-D-galactosamine <=> 45 UDP + 45 H+ + 45 UMP + teichuronic acid (GlcA+GalNac, 45 repeating unit) (rxn09996; conditional)
  requires: Putative teichuronic acid biosynthesis glycosyl transferase TuaH AND Teichuronic acid biosynthesis protein TuaF AND Putative teichuronic acid biosynthesis glycosyl transferase TuaC AND Putative N-acetylgalactosaminyl-diphosphoundecaprenol glucuronosyltransferase AND Teichuronic acid biosynthesis protein TuaB AND Teichuronic acid biosynthesis protein TuaE, putative secreted polysaccharide polymerase
H2O + 30 UDP-glucose + 30 UDP-N-acetyl-D-galactosamine <=> 30 UDP + 60 H+ + 30 UMP + tcam (rxn10197; conditional)
  requires: Minor teichoic acid biosynthesis protein GgaB OR Minor teichoic acid biosynthesis protein GgaA
UDP-glucose + 1,2-Diacyl-sn-glycerol dihexadecanoyl <=> UDP + H+ + Monoglucosyl-1,2 dipalmitoylglycerol (rxn10280; conditional)
  requires: diglucosyldiacylglycerol synthase (LTA membrane anchor synthesis)
UDP-glucose + Monoglucosyl-1,2 dipalmitoylglycerol <=> UDP + H+ + Diglucosyl-1,2 dipalmitoylglycerol (rxn10271; conditional)
  requires: diglucosyldiacylglycerol synthase (LTA membrane anchor synthesis)
UDP-glucose + 1,2-Diacyl-sn-glycerol ditetradecanoyl <=> UDP + H+ + Monoglucosyl-1,2 dimyristoylglycerol (rxn10281; conditional)
  requires: diglucosyldiacylglycerol synthase (LTA membrane anchor synthesis)
UDP-glucose + Monoglucosyl-1,2 dimyristoylglycerol <=> UDP + H+ + Diglucosyl-1,2 dimyristoylglycerol (rxn10272; conditional)
  requires: diglucosyldiacylglycerol synthase (LTA membrane anchor synthesis)
UDP-glucose + 1,2-Diacyl-sn-glycerol dioctadecanoyl <=> UDP + H+ + Monoglucosyl-1,2 distearoylglycerol (rxn10282; conditional)
  requires: diglucosyldiacylglycerol synthase (LTA membrane anchor synthesis)
UDP-glucose + Monoglucosyl-1,2 distearoylglycerol <=> UDP + H+ + Diglucosyl-1,2 distearoylglycerol (rxn10273; conditional)
  requires: diglucosyldiacylglycerol synthase (LTA membrane anchor synthesis)
UDP-glucose + 1,2-Diisoheptadecanoyl-sn-glycerol <=> UDP + H+ + Monoglucosyl-1,2 diisoheptadecanoylglycerol (rxn10283; conditional)
  requires: diglucosyldiacylglycerol synthase (LTA membrane anchor synthesis)
UDP-glucose + Monoglucosyl-1,2 diisoheptadecanoylglycerol <=> UDP + H+ + Diglucosyl-1,2 diisoheptadecanoylglycerol (rxn10274; conditional)
  requires: diglucosyldiacylglycerol synthase (LTA membrane anchor synthesis)
UDP-glucose + 1,2-Dianteisoheptadecanoyl-sn-glycerol <=> UDP + H+ + Monoglucosyl-1,2 dianteisoheptadecanoylglycerol (rxn10284; conditional)
  requires: diglucosyldiacylglycerol synthase (LTA membrane anchor synthesis)
UDP-glucose + Monoglucosyl-1,2 dianteisoheptadecanoylglycerol <=> UDP + H+ + Diglucosyl-1,2 dianteisoheptadecanoylglycerol (rxn10275; conditional)
  requires: diglucosyldiacylglycerol synthase (LTA membrane anchor synthesis)
UDP-glucose + 1,2-Diisotetradecanoyl-sn-glycerol <=> UDP + H+ + Monoglucosyl-1,2 diisotetradecanoylglycerol (rxn10285; conditional)
  requires: diglucosyldiacylglycerol synthase (LTA membrane anchor synthesis)
UDP-glucose + Monoglucosyl-1,2 diisotetradecanoylglycerol <=> UDP + H+ + Diglucosyl-1,2 diisotetradecanoylglycerol (rxn10276; conditional)
  requires: diglucosyldiacylglycerol synthase (LTA membrane anchor synthesis)
UDP-glucose + 1,2-Diisopentadecanoyl-sn-glycerol <=> UDP + H+ + Monoglucosyl-1,2 diisopentadecanoylglycerol (rxn10286; conditional)
  requires: diglucosyldiacylglycerol synthase (LTA membrane anchor synthesis)
UDP-glucose + Monoglucosyl-1,2 diisopentadecanoylglycerol <=> UDP + H+ + Diglucosyl-1,2 diisopentadecanoylglycerol (rxn10277; conditional)
  requires: diglucosyldiacylglycerol synthase (LTA membrane anchor synthesis)
UDP-glucose + 1,2-Dianteisopentadecanoyl-sn-glycerol <=> UDP + H+ + Monoglucosyl-1,2 dianteisopentadecanoylglycerol (rxn10287; conditional)
  requires: diglucosyldiacylglycerol synthase (LTA membrane anchor synthesis)
UDP-glucose + Monoglucosyl-1,2 dianteisopentadecanoylglycerol <=> UDP + H+ + Diglucosyl-1,2 dianteisopentadecanoylglycerol (rxn10278; conditional)
  requires: diglucosyldiacylglycerol synthase (LTA membrane anchor synthesis)
UDP-glucose + 1,2-Diisohexadecanoyl-sn-glycerol <=> UDP + H+ + Monoglucosyl-1,2 diisohexadecanoylglycerol (rxn10288; conditional)
  requires: diglucosyldiacylglycerol synthase (LTA membrane anchor synthesis)
UDP-glucose + Monoglucosyl-1,2 diisohexadecanoylglycerol <=> UDP + H+ + Diglucosyl-1,2 diisohexadecanoylglycerol (rxn10279; conditional)
  requires: diglucosyldiacylglycerol synthase (LTA membrane anchor synthesis)
H+ [outside] + Glucuronate [outside] <=> H+ [inside] + Glucuronate [inside] (rxn05574; conditional)
  requires: Hexuronate transporter
H+ [outside] + D-Galacturonate [outside] <=> H+ [inside] + D-Galacturonate [inside] (rxn05673; conditional)
  requires: Hexuronate transporter